MiRNAs in EMT regulation via WNT and JAK/STAT signaling pathways in pancreatic tumor cells
MicroRNAs as the critical regulators of epithelial mesenchymal transition in pancreatic tumor cells. Faezeh Tolue Ghasaban, et al. Heliyon. 2024 May 15;10(9). PMC11079401, F4

Role of miRNAs in EMT regulation via WNT and JAK/STAT signaling pathways in pancreatic tumor cells. (Created with BioRender.com)

Text mining of the figure suggests these Homo sapiens genes: LRP5, LRP6, H19, APC, MIR675, SOCS5, PSMB8-AS1, SOCS3, GAS5, ST7L, MIR331, CTNNB1, MIR455
